A biochemical reaction

Equation:
Limonene-1,2-diol + NAD+ <=> (1S,4R)-1-Hydroxy-2-oxolimonene + NADH + H+

Compounds:
* NAD+ (C00003, C21H28N7O14P2)
* NADH (C00004, C21H29N7O14P2)
* H+ (C00080, H)
* Limonene-1,2-diol (C07276, C10H18O2)
* (1S,4R)-1-Hydroxy-2-oxolimonene (C11937, C10H16O2)

Substrate-product pairs:
* NAD+ / NADH (RC00001)
* Limonene-1,2-diol / (1S,4R)-1-Hydroxy-2-oxolimonene (RC00127)

Pathways:
* Limonene degradation (map00903)
* Microbial metabolism in diverse environments (map01120)

Name of this reaction: (1S,2S,4R)-menth-8-ene-1,2-diol:NAD+ 2-oxidoreductase
KEGG reaction R06399

Enzymes:
* limonene-1,2-diol dehydrogenase (EC 1.1.1.297)

Cross-references:
* RHEA: 32386
